Organism: Curvularia clavata

Member: O-methyltransferase kk1A, gene kk1A, UniProt A0A348AXX3, EC 2.1.1.-
  Function: O-methyltransferase; part of the gene cluster that mediates the biosynthesis of KK-1, a novel cyclic depsipeptide with 10 residues which is a promising active compound with high activity against many plant pathogens, especially Botrytis cinerea (PubMed:29686660, PubMed:37746209). Within the pathway, kk1A is responsible for the O-methylation of tyrosine as a free amino acid before its activation as an aminoacyl-AMP by the corresponding A domain of kk1B (PubMed:37746209). The nonribosomal peptide synthetase (NRPS) kk1B catalyzes the elongation and cyclization of the decapeptide chain composed of 1 D-lactic acid residue (D-Lac), 1 pipecolic acid residue (Pip), 1 aspartic acid residue (Asp), 1 isoleucine residue (Ile), 1 glycine residue (Gly), 1 tyrosine residue (Tyr) and 4 valine residues (Val). The Asp, Ile and 3 Val residues are N-methylated by the 5 methyltransferase domains from the NRPS (found in modules 3, 5, 6, 7 and 9), whereas the Tyr residue is O-methylated by the cluster encoded O-methyltransferase kk1A. The thioesterase kk1J is likely to be involved in the corrective mechanism of peptide chain synthesis. The D-lactate dehydrogenase kk1H is involved in the synthesis of D-lactic acid from pyruvic acid, which is recognized by the A domain of the first kk1B module. The pyrroline-5-carboxylate reductase kk1I is involved in the synthesis of the L-pipecolic acid residue of KK-1 from delta-1-pyrroline-5-carboxylate (P5C), a metabolic intermediate of lysine. It is still unclear how kk1C and kk1D are involved in the production of KK-1 (Probable).
  Evidence for the pathway: experimental (PMID:29686660, PMID:37746209)
Member: Nonribosomal peptide synthetase kk1B, gene kk1B, UniProt A0A348AXX4, EC 2.1.1.-, 6.3.2.-
  Function: Nonribosomal peptide synthetase; part of the gene cluster that mediates the biosynthesis of KK-1, a novel cyclic depsipeptide with 10 residues which is a promising active compound with high activity against many plant pathogens, especially Botrytis cinerea (PubMed:29686660, PubMed:37746209). The nonribosomal peptide synthetase (NRPS) kk1B catalyzes the elongation and cyclization of the decapeptide chain composed of 1 D-lactic acid residue (D-Lac), 1 pipecolic acid residue (Pip), 1 aspartic acid residue (Asp), 1 isoleucine residue (Ile), 1 glycine residue (Gly), 1 tyrosine residue (Tyr) and 4 valine residues (Val) (PubMed:29686660, PubMed:37746209). The Asp, Ile and 3 Val residues are N-methylated by the 5 methyltransferase domains from the NRPS (found in modules 3, 5, 6, 7 and 9), whereas the Tyr residue is O-methylated by the cluster encoded O-methyltransferase kk1A (PubMed:29686660, PubMed:37746209). Cyclization with the hydroxy group of the D-lactic acid as a nucleophile is presumed to occur in the final module of NRPS, resulting in the formation of the depsipeptide ester bond through macrocyclization by the C-terminal C domain (Probable). The thioesterase kk1J is likely to be involved in the corrective mechanism of peptide chain synthesis. The D-lactate dehydrogenase kk1H is involved in the synthesis of D-lactic acid from pyruvic acid, which is recognized by the A domain of the first kk1B module. The pyrroline-5-carboxylate reductase kk1I is involved in the synthesis of the L-pipecolic acid residue of KK-1 from delta-1-pyrroline-5-carboxylate (P5C), a metabolic intermediate of lysine. It is still unclear how kk1C and kk1D are involved in the production of KK-1 (Probable).
  Evidence for the pathway: experimental (PMID:29686660, PMID:37746209)
Member: Putative amidase kk1C, gene kk1C, UniProt A0A348AXX5, EC 3.5.1.4
  a monocarboxylic acid amide + H2O = a monocarboxylate + NH4(+) [RHEA:12020] PMID:29686660
  Evidence for the pathway: experimental (PMID:29686660, PMID:37746209)
Member: KK-1 biosynthesis cluster protein D, gene kk1D, UniProt A0A348AXX6
  Function: Part of the gene cluster that mediates the biosynthesis of KK-1, a novel cyclic depsipeptide with 10 residues which is a promising active compound with high activity against many plant pathogens, especially Botrytis cinerea (PubMed:29686660, PubMed:37746209). The role of kk1D in KK-1 biosynthesis has still to be determined (Probable). The nonribosomal peptide synthetase (NRPS) kk1B catalyzes the elongation and cyclization of the decapeptide chain composed of 1 D-lactic acid residue (D-Lac), 1 pipecolic acid residue (Pip), 1 aspartic acid residue (Asp), 1 isoleucine residue (Ile), 1 glycine residue (Gly), 1 tyrosine residue (Tyr) and 4 valine residues (Val). The Asp, Ile and 3 Val residues are N-methylated by the 5 methyltransferase domains from the NRPS (found in modules 3, 5, 6, 7 and 9), whereas the Tyr residue is O-methylated by the cluster encoded O-methyltransferase kk1A. The thioesterase kk1J is likely to be involved in the corrective mechanism of peptide chain synthesis. The D-lactate dehydrogenase kk1H is involved in the synthesis of D-lactic acid from pyruvic acid, which is recognized by the A domain of the first kk1B module. The pyrroline-5-carboxylate reductase kk1I is involved in the synthesis of the L-pipecolic acid residue of KK-1 from delta-1-pyrroline-5-carboxylate (P5C), a metabolic intermediate of lysine. It is still unclear how kk1C and kk1D are involved in the production of KK-1 (Probable).
  Evidence for the pathway: experimental (PMID:29686660, PMID:37746209)
Member: Transcription factor kk1f, gene kk1F, UniProt A0A348AXX8
  Location: Nucleus
  Function: Transcription factor; part of the gene cluster that mediates the biosynthesis of KK-1, a novel cyclic depsipeptide with 10 residues which is a promising active compound with high activity against many plant pathogens, especially Botrytis cinerea (PubMed:29686660, PubMed:37746209). Positively regulates the expression of all the genes from the KK-1 biosynthesis gene cluster (PubMed:37746209).
  Evidence for the pathway: experimental (PMID:29686660, PMID:37746209)
Member: ABC-type transporter kk1G, gene kk1G, UniProt A0A348AXX9
  Location: Cell membrane; Multi-pass membrane protein
  Function: ABC transporter; part of the gene cluster that mediates the biosynthesis of KK-1, a novel cyclic depsipeptide with 10 residues which is a promising active compound with high activity against many plant pathogens, especially Botrytis cinerea (PubMed:29686660, PubMed:37746209). Is probably directly involved in the secretion of KK-1 and thus confers self-tolerance against KK-1 (Probable).
  Evidence for the pathway: experimental (PMID:29686660, PMID:37746209)
Member: D-lactate dehydrogenase kk1H, gene kk1H, UniProt A0A348AXY0, EC 1.1.1.-
  Function: D-lactate dehydrogenase; part of the gene cluster that mediates the biosynthesis of KK-1, a novel cyclic depsipeptide with 10 residues which is a promising active compound with high activity against many plant pathogens, especially Botrytis cinerea (PubMed:29686660, PubMed:37746209). Within the pathway, kk1H catalyzes in the synthesis of D-lactic acid from pyruvic acid, which is recognized by the A domain of the first kk1B module (Probable). The nonribosomal peptide synthetase (NRPS) kk1B catalyzes the elongation and cyclization of the decapeptide chain composed of 1 D-lactic acid residue (D-Lac), 1 pipecolic acid residue (Pip), 1 aspartic acid residue (Asp), 1 isoleucine residue (Ile), 1 glycine residue (Gly), 1 tyrosine residue (Tyr) and 4 valine residues (Val). The Asp, Ile and 3 Val residues are N-methylated by the 5 methyltransferase domains from the NRPS (found in modules 3, 5, 6, 7 and 9), whereas the Tyr residue is O-methylated by the cluster encoded O-methyltransferase kk1A. The thioesterase kk1J is likely to be involved in the corrective mechanism of peptide chain synthesis. The D-lactate dehydrogenase kk1H is involved in the synthesis of D-lactic acid from pyruvic acid, which is recognized by the A domain of the first kk1B module. The pyrroline-5-carboxylate reductase kk1I is involved in the synthesis of the L-pipecolic acid residue of KK-1 from delta-1-pyrroline-5-carboxylate (P5C), a metabolic intermediate of lysine. It still is unclear how kk1C and kk1D are involved in the production of KK-1 (Probable).
  Evidence for the pathway: experimental (PMID:29686660, PMID:37746209)
Member: Delta-1-pyrroline-5-carboxylate reductase kk1I, gene kk1I, UniProt A0A348AXY1, EC 1.5.1.-
  Function: Delta-1-pyrroline-5-carboxylate reductase; part of the gene cluster that mediates the biosynthesis of KK-1, a novel cyclic depsipeptide with 10 residues which is a promising active compound with high activity against many plant pathogens, especially Botrytis cinerea (PubMed:29686660, PubMed:37746209). Within the pathway, kk1I catalyzes the synthesis of the L-pipecolic acid residue of KK-1 from delta-1-pyrroline-5-carboxylate (P5C), a metabolic intermediate of lysine (Probable). The nonribosomal peptide synthetase (NRPS) kk1B catalyzes the elongation and cyclization of the decapeptide chain composed of 1 D-lactic acid residue (D-Lac), 1 pipecolic acid residue (Pip), 1 aspartic acid residue (Asp), 1 isoleucine residue (Ile), 1 glycine residue (Gly), 1 tyrosine residue (Tyr) and 4 valine residues (Val). The Asp, Ile and 3 Val residues are N-methylated by the 5 methyltransferase domains from the NRPS (found in modules 3, 5, 6, 7 and 9), whereas the Tyr residue is O-methylated by the cluster encoded O-methyltransferase kk1A. The thioesterase kk1J is likely to be involved in the corrective mechanism of peptide chain synthesis. The D-lactate dehydrogenase kk1H is involved in the synthesis of D-lactic acid from pyruvic acid, which is recognized by the A domain of the first kk1B module. The pyrroline-5-carboxylate reductase kk1I is involved in the synthesis of the L-pipecolic acid residue of KK-1 from delta-1-pyrroline-5-carboxylate (P5C), a metabolic intermediate of lysine. It still is unclear how kk1C and kk1D are involved in the production of KK-1 (Probable).
  Evidence for the pathway: experimental (PMID:29686660, PMID:37746209)
Member: Probable thioesterase KK1J, gene kk1J, UniProt A0A348AXY2, EC 3.1.-.-
  Function: Probable thioesterase; part of the gene cluster that mediates the biosynthesis of KK-1, a novel cyclic depsipeptide with 10 residues which is a promising active compound with high activity against many plant pathogens, especially Botrytis cinerea (PubMed:29686660, PubMed:37746209). Within the pathway, kk1J is not essential for the biosynthesis of KK-1, but plays a role for efficient production via correction of peptide chain synthesis by kk1B (Probable). The nonribosomal peptide synthetase (NRPS) kk1B catalyzes the elongation and cyclization of the decapeptide chain composed of 1 D-lactic acid residue (D-Lac), 1 pipecolic acid residue (Pip), 1 aspartic acid residue (Asp), 1 isoleucine residue (Ile), 1 glycine residue (Gly), 1 tyrosine residue (Tyr) and 4 valine residues (Val). The Asp, Ile and 3 Val residues are N-methylated by the 5 methyltransferase domains from the NRPS (found in modules 3, 5, 6, 7 and 9), whereas the Tyr residue is O-methylated by the cluster encoded O-methyltransferase kk1A. The thioesterase kk1J is likely to be involved in the corrective mechanism of peptide chain synthesis. The D-lactate dehydrogenase kk1H is involved in the synthesis of D-lactic acid from pyruvic acid, which is recognized by the A domain of the first kk1B module. The pyrroline-5-carboxylate reductase kk1I is involved in the synthesis of the L-pipecolic acid residue of KK-1 from delta-1-pyrroline-5-carboxylate (P5C), a metabolic intermediate of lysine. It still is unclear how kk1C and kk1D are involved in the production of KK-1 (Probable).
  Evidence for the pathway: experimental (PMID:29686660, PMID:37746209)

Pathway: Secondary metabolite biosynthesis in Curvularia clavata.
